Trissin
Organism: Drosophila melanogaster
Protein name: Trissin

Receptors in cell-cell communication lists:
- TrissinR (Trissin receptor): listed by FlyPhoneDB, FlyPhoneDB2; other; high rank; annotation